Biotin biosynthesis in Methylovorus sp. (strain MP688)

Class: Cofactor biosynthesis

Member: Malonyl-[acyl-carrier protein] O-methyltransferase, gene bioC (MPQ_0592), UniProt E4QJB8, EC 2.1.1.197
  malonyl-[ACP] + S-adenosyl-L-methionine = malonyl-[ACP] methyl ester + S-adenosyl-L-homocysteine [RHEA:17105]
  Evidence for the pathway: by sequence model
